Possible Homo sapiens genes, matched automatically to the figure's text: CGA, GHRL, FSHB, LHB, FBN1

Caption: Illustration of pituitary–gonadal axis in healthy individuals (a) and in cancer patients (b). Increased ghrelin, decreased leptin, and medications (opioids and glucocorticoids) suppress LH production, thereby causing central hypogonadism. Increased inflammation, certain chemotherapeutic agents, and changes in ghrelin and leptin may also contribute to hypogonadism by downregulating testicular production of testosterone directly. Dashed lines indicate a decrease in the pathway
Paper: Hypogonadism in male cancer patients. Basil O. Burney, et al. J Cachexia Sarcopenia Muscle. 2012 Sep;3(3):149-155. PMC3424192, Fig. 1
Pathway figure: Illustration of pituitary–gonadal axis in healthy individuals (a) and in cancer patients (b)
